Chlorophyll Metabolic Pathway in Land Plants.Mg-dechelatase was identified in this study
Arabidopsis STAY-GREEN, Mendel’s Green Cotyledon Gene, Encodes Magnesium-Dechelatase. Yousuke Shimoda, et al. Plant Cell. 2016 Sep;28(9):2147-2160. PMC5059807, F1

Chlorophyll Metabolic Pathway in Land Plants.Mg-dechelatase was identified in this study. CAO, chlorophyllide a oxygenase; CBR, chlorophyll b reductase; CS, chlorophyll synthase; HCAR, 7-hydroxymethyl chlorophyll a reductase; PPH, pheophytin pheophorbide hydrolase; POR, NADPH:protochlorophyllide oxidoreductase.

Candidate Homo sapiens genes, from OCR of the figure and alias matching: CNR1, ENO1, CHRDL1, TNFSF14, POR
